Organism: Clostridium perfringens (strain ATCC 13124 / DSM 756 / JCM 1290 / NCIMB 6125 / NCTC 8237 / Type A)

Sub-pathway: carbamoyl phosphate from bicarbonate
Step 1 of 1: Carbamoyl phosphate synthase large chain, gene carB (CPF_2897), UniProt Q0TM79, EC 6.3.4.16, 6.3.5.5
  hydrogencarbonate + L-glutamine + 2 ATP + H2O = carbamoyl phosphate + L-glutamate + 2 ADP + phosphate + 2 H(+) [RHEA:18633]
  hydrogencarbonate + NH4(+) + 2 ATP = carbamoyl phosphate + 2 ADP + phosphate + 2 H(+) [RHEA:18029]
  Cofactors: Mg(2+), Mn(2+)
  Function: Large subunit of the glutamine-dependent carbamoyl phosphate synthetase (CPSase). CPSase catalyzes the formation of carbamoyl phosphate from the ammonia moiety of glutamine, carbonate, and phosphate donated by ATP, constituting the first step of 2 biosynthetic pathways, one leading to arginine and/or urea and the other to pyrimidine nucleotides. The large subunit (synthetase) binds the substrates ammonia (free or transferred from glutamine from the small subunit), hydrogencarbonate and ATP and carries out an ATP-coupled ligase reaction, activating hydrogencarbonate by forming carboxy phosphate which reacts with ammonia to form carbamoyl phosphate.
  Evidence for the pathway: by sequence model

Sub-pathway: L-arginine from L-ornithine and carbamoyl phosphate
Step 2 of 3: Argininosuccinate synthase, gene argG (CPF_0683), UniProt Q0TTA5, EC 6.3.4.5
  L-citrulline + L-aspartate + ATP = 2-(N(omega)-L-arginino)succinate + AMP + diphosphate + H(+) [RHEA:10932]
  Location: Cytoplasm
  Evidence for the pathway: by sequence model
Step 3 of 3: Argininosuccinate lyase, gene argH (CPF_0682), UniProt Q0TTA6, EC 4.3.2.1
  2-(N(omega)-L-arginino)succinate = fumarate + L-arginine [RHEA:24020]
  Location: Cytoplasm
  Evidence for the pathway: by sequence model

Pathway: L-arginine biosynthesis (amino-acid biosynthesis) in Clostridium perfringens (strain ATCC 13124 / DSM 756 / JCM 1290 / NCIMB 6125 / NCTC 8237 / Type A).
